References for The Haemolytic Lectin, CEL-III (CEL-III) Family (TC 1.C.96)

Hisamatsu, K., N. Tsuda, S. Goda, and T. Hatakeyama. (2008). Characterization of the {alpha}-helix region in domain 3 of the haemolytic lectin CEL-III: implications for self-oligomerization and haemolytic processes. J Biochem 143: 79-86.
Nagao, T., R. Masaki, H. Unno, S. Goda, and T. Hatakeyama. (2016). Effects of amino acid mutations in the pore-forming domain of the hemolytic lectin CEL-III. Biosci. Biotechnol. Biochem. 1-4. [Epub: Ahead of Print]
Uchida, T., T. Yamasaki, S. Eto, H. Sugawara, G. Kurisu, A. Nakagawa, M. Kusunoki, and T. Hatakeyama. (2004). Crystal structure of the hemolytic lectin CEL-III isolated from the marine invertebrate Cucumaria echinata: implications of domain structure for its membrane pore-formation mechanism. J. Biol. Chem. 279: 37133-37141.
Unno H., Goda S. and Hatakeyama T. (2014). Hemolytic lectin CEL-III heptamerizes via a large structural transition from alpha-helices to a beta-barrel during the transmembrane pore formation process. J Biol Chem. 289(18):12805-12.